Caption: Biosynthetic pathway of main structural types of Amaryllidaceae alkaloids.
Paper: Chemical and Biological Aspects of Montanine-Type Alkaloids Isolated from Plants of the Amaryllidaceae Family. Darja Koutová, et al. Molecules. 2020 May;25(10):2337. PMC7288066, F1
Pathway figure: Biosynthetic pathway of main structural types of Amaryllidaceae alkaloids
